Relations of Homo sapiens RGS19 in PhosphoSitePlus, through Pathway Commons

RGS19 has its phosphorylation controlled by CSNK2A1 [PMID 10760275]; MAPK1 [PMID 10993892, 15488168, 25814448].